Rubber Degradation (MetaCyc pathway class)

ModelSEED biochemistry holds 2 reactions in this class.

Broader classes: Polymeric Compound Degradation; Degradation/Utilization/Assimilation

Pathways whose reactions all fall in this class (2):
- rubber degradation I (1 reactions)
- rubber degradation II (1 reactions)